RHEA:29979: 2'-deoxyadenosine(in) + H(+)(in) = 2'-deoxyadenosine(out) + H(+)(out)

Left side:
- 2'-deoxyadenosine (inside): CHEBI:17256; formula C10H13N5O3, charge 0; SMILES Nc1ncnc2c1ncn2[C@H]1C[C@H](O)[C@@H](CO)O1
- H(+) [hydron] (inside): CHEBI:15378; formula H, charge 1; SMILES [H+]
Right side:
- 2'-deoxyadenosine (outside): CHEBI:17256; formula C10H13N5O3, charge 0; SMILES Nc1ncnc2c1ncn2[C@H]1C[C@H](O)[C@@H](CO)O1
- H(+) [hydron] (outside): CHEBI:15378; formula H, charge 1; SMILES [H+]
Reaction SMILES (left to right): NC1=C2N=CN([C@H]3C[C@H](O)[C@@H](CO)O3)C2=NC=N1.[H+]>>NC1=C2N=CN([C@H]3C[C@H](O)[C@@H](CO)O3)C2=NC=N1.[H+]
Status: approved, transport across a membrane, chemically balanced.
Cross-references: EcoCyc TRANS-RXN-108C; MetaCyc TRANS-RXN-108C
